Relations of Homo sapiens RGS12 in INOH, through Pathway Commons
The pairs below are inferred automatically from reactions and complexes. Any citations are for those, not for the pair itself. Where INOH names a whole class, such as kinases, every member is listed, tested or not.

RGS12 is in a complex with GNAI1 [PMID 14762218]; GNAI2 [PMID 14762218]; GNAQ [PMID 14762218]; GNAS [PMID 14762218].